MNXR155925: DM icdchol(c)

Reaction: Isochenodeoxycholic acid (MNXM1093225) [side 1] = Isochenodeoxycholic acid (MNXM1093225) [side 2]
Mass and charge balanced. Transport between compartments.
Compounds:
- Isochenodeoxycholic acid (MNXM1093225; biggM:icdchol)

The same reaction in each source database:
- BiGG DM_icdchol_c (DM icdchol(c)): Isochenodeoxycholic acid; 3beta,7alpha-Dihydroxy-5beta-cholanic acid [model boundary] = Isochenodeoxycholic acid; 3beta,7alpha-Dihydroxy-5beta-cholanic acid [cytosol]
- BiGG EX_icdchol_e (EX icdchol(e)): Isochenodeoxycholic acid; 3beta,7alpha-Dihydroxy-5beta-cholanic acid [model boundary] = Isochenodeoxycholic acid; 3beta,7alpha-Dihydroxy-5beta-cholanic acid [extracellular]
